Pathway figure: Lysosome signaling pathway
Paper: Transcriptome Analysis and Discovery of Genes Involved in Immune Pathways from Coelomocytes of Sea Cucumber (Apostichopus japonicus) after Vibrio splendidus Challenge. Qiong Gao, et al. Int J Mol Sci. 2015 Jul;16(7):16347-16377. PMC4519954, Figure 12
Possible Homo sapiens genes, matched automatically to the figure's text: IDUA, GAA, GUSB, NAGLU, NAGA, GALC, GALNS, GNS, IDS, AGA, ABCA2, NAGPA

Caption: Lysosome signaling pathway. Red boxes represent up-regulated genes, and green boxes represent down-regulated genes.
